Organism: Ralstonia sp

Member: 3,6-dihydroxypyridine-2,5-dione hydrolase, gene dhpJ, UniProt L7VFM4, EC 3.5.99.-
  Function: Hydrolase involved in the degradation of 3,5,6-trichloro-2-pyridinol (TCP), a widespread pollutant and the main degradation product of some herbicides and insecticides such as chlorpyrifos (PubMed:24056464). It catalyzes the hydrolysis of 3,6-dihydroxypyridine-2,5-dione (DHPD) to 5-amino-2,4,5-trioxopentanoic acid (ATOPA) (PubMed:24056464).
  Evidence for the pathway: curator inference
Member: 3,5,6-trichloropyridin-2-ol monooxygenase, gene tcpA, UniProt L7VFL7, EC 1.14.14.172
  3,5,6-trichloropyridin-2-ol + FADH2 + O2 => 3,6-dichloropyridine-2,5-dione + FAD + chloride + H2O + 2 H(+) [RHEA:22264] PMID:24056464
  3,6-dichloropyridine-2,5-diol + FADH2 + O2 => 6-chloro-3-hydroxypyridine-2,5-dione + FAD + chloride + H2O + 2 H(+) [RHEA:63404] PMID:24056464
  6-chloropyridine-2,3,5-triol + FADH2 + O2 => 3,6-dihydroxypyridine-2,5-dione + FAD + chloride + H2O + 3 H(+) [RHEA:63408] PMID:24056464
  Function: Monooxygenase involved in the degradation of 3,5,6-trichloro-2-pyridinol (TCP), a widespread pollutant and the main degradation product of some herbicides and insecticides such as chlorpyrifos (PubMed:24056464). It catalyzes the dechlorination of TCP to 3,6-dihydroxypyridine-2,5-dione (DHPD) (PubMed:24056464). The reaction is thought to proceed through three successive dechlorination steps (Probable). Activity requires the flavin reductase TcpX, which likely supplies FADH(2) to TcpA (PubMed:24056464).
  Evidence for the pathway: curator inference

Pathway: Aromatic compound metabolism in Ralstonia sp.
